Peptidoglycan biosynthesis in Clostridium acetobutylicum ATCC 824
Subsystem of OptFlux repository model iCAC490, a genome-scale metabolic model of Clostridium acetobutylicum ATCC 824. It holds 1 reaction and 1 gene.

1. deoxycholoyl-CoA hydrolase
   H2O + 3 ATP + NH3 + 5 Glycine + UDP-N-acetyl-D-glucosamine + L-Lysine + UDP-N-acetylmuramoyl-L-alanyl-D-glutamate + D-Alanyl-D-alanine <=> Crosslinked peptideglycan  (cytoplasm)
   Genes: Unassigned